RHEA:83259: muramoylpentapeptide carboxypeptidase

Enzyme classification: EC 3.4.17.8, muramoylpentapeptide carboxypeptidase
Equation: N-acetyl-D-muramoyl-L-alanyl-gamma-D-glutamyl-meso-2,6-diaminoheptanedioyl-D-alanyl-D-alanine + H2O = N-acetyl-D-muramoyl-L-alanyl-gamma-D-glutamyl-meso-2,6-diaminoheptanedioyl-D-alanine + D-alanine
Participants:
- N-acetyl-D-muramoyl-L-alanyl-gamma-D-glutamyl-meso-2,6-diaminoheptanedioyl-D-alanyl-D-alanine [N-acetyl-D-muramoyl-L-alanyl-γ-D-glutamyl-meso-2,6-diaminopimeloyl-D-alanyl-D-alanine(2−)]: CHEBI:232789; formula C32H51N7O17, charge -2; SMILES CC(=O)N[C@H]1C(O)O[C@H](CO)[C@@H](O)[C@@H]1O[C@H](C)C(=O)N[C@@H](C)C(=O)N[C@H](CCC(=O)N[C@@H](CCC[C@@H]([NH3+])C(=O)[O-])C(=O)N[C@H](C)C(=O)N[C@H](C)C(=O)[O-])C(=O)[O-]
- H2O [water]: CHEBI:15377; formula H2O, charge 0; SMILES O
- N-acetyl-D-muramoyl-L-alanyl-gamma-D-glutamyl-meso-2,6-diaminoheptanedioyl-D-alanine [N-acetyl-D-muramoyl-L-alanyl-γ-D-glutamyl-meso-2,6-diaminopimeloyl-D-alanine(2−)]: CHEBI:232790; formula C29H46N6O16, charge -2; SMILES CC(=O)N[C@H]1C(O)O[C@H](CO)[C@@H](O)[C@@H]1O[C@H](C)C(=O)N[C@@H](C)C(=O)N[C@H](CCC(=O)N[C@@H](CCC[C@@H]([NH3+])C(=O)[O-])C(=O)N[C@H](C)C(=O)[O-])C(=O)[O-]
- D-alanine [D-alanine zwitterion]: CHEBI:57416; formula C3H7NO2, charge 0; SMILES C[C@@H]([NH3+])C(=O)[O-]
Reaction SMILES (left to right): CC(=O)N[C@H]1C(O)O[C@H](CO)[C@@H](O)[C@@H]1O[C@H](C)C(=O)N[C@@H](C)C(=O)N[C@H](CCC(=O)N[C@@H](CCC[C@@H]([NH3+])C(=O)[O-])C(=O)N[C@H](C)C(=O)N[C@H](C)C(=O)[O-])C(=O)[O-].[H]O[H]>>CC(=O)N[C@H]1C(O)O[C@H](CO)[C@@H](O)[C@@H]1O[C@H](C)C(=O)N[C@@H](C)C(=O)N[C@H](CCC(=O)N[C@@H](CCC[C@@H]([NH3+])C(=O)[O-])C(=O)N[C@H](C)C(=O)[O-])C(=O)[O-].C[C@@H]([NH3+])C(=O)[O-]
Status: approved, chemically balanced.

Literature: PMID:4871206
